# Chlorhexidine
KEGG compound C06902

[Properties]
Formula: C22H30Cl2N10
Exact mass: 504.2032
Mol weight: 505.44

[Comment]
Same as: D07668

[Cross-references]
CAS: 55-56-1
PubChem: 9119
PDB-CCD: XC9[PDBj]
NIKKAJI: J4.561F
